Reaction: NADP+ + Reduced FMN <-> H+ + NADPH + Riboflavin-5-phosphate (SABIO-RK)

Bacillus subtilis: flavin reductase (NADPH) (EC 1.5.1.30), azr (O07529). Source: Characterization of a thermostable NADPH:FMN oxidoreductase from the mesophilic bacterium Bacillus subtilis (PMID 16752898).
  Riboflavin-5-phosphate + NADPH + H+ => Reduced FMN + NADP+; rate law Nonlinear bisubstrate Michaelis-Menten; recombinant; pH 7.5, 37 °C; Km(NADPH) 0.00055 M, kcat 57 s^-1, concentration(NADPH) 0 to 0.00025 M, concentration(unknown compound) 4e-06 M, concentration(Riboflavin-5-phosphate) 1e-05 M
  NADPH + Riboflavin-5-phosphate + H+ => NADP+ + Reduced FMN; rate law Sequential Bi Bi; recombinant; pH 7.5, 37 °C; Km(Riboflavin-5-phosphate) 2e-05 M, Km(NADPH) 0.00058 M, concentration(unknown compound) 4e-06 M, concentration(Riboflavin-5-phosphate) 2e-06 to 3e-05 M, kcat 60 to 70 s^-1, concentration(NADPH) 0.0001 to 0.0005 M
  Riboflavin-5-phosphate + NADPH + H+ => Reduced FMN + NADP+; inhibited by Cibacron Marine; rate law Competitive inhibition; recombinant; pH 7.5, 37 °C; Ki(Cibacron Marine) 1.5e-05 M, concentration(Cibacron Marine) 5e-06 to 4e-05 M, concentration(NADPH) 8e-05 to 0.00025 M, concentration(Riboflavin-5-phosphate) 1e-05 M, concentration(unknown compound) 4e-06 M
  Riboflavin-5-phosphate + NADPH + H+ => Reduced FMN + NADP+; inhibited by Cibacron Marine; rate law Competitive inhibition; recombinant; pH 7.5, 37 °C; Ki(Cibacron Marine) 3e-06 M, concentration(unknown compound) 4e-06 M, concentration(Riboflavin-5-phosphate) 2e-05 to 8e-05 M, concentration(Cibacron Marine) 1e-05 to 3e-05 M, concentration(NADPH) 0.001 M
Bacillus subtilis: FMN reductase (NADPH) (EC 1.5.1.38), nfrA1 (P39605). Source: Purification and characterization of NfrA1, a Bacillus subtilis nitro/flavin reductase capable of interacting with the bacterial luciferase (PMID 9836433).
  H+ + Riboflavin-5-phosphate + NADPH => Reduced FMN + NADP+; rate law Ping Pong Bi Bi; recombinant; pH 7, 23 °C; Km(NADPH) 3.9e-06 M, Vmax/Km(NADPH) 43.33 l g^-1 s^-1, Vmax 0.00015 mol s^-1 g^-1, Vmax/Km(Riboflavin-5-phosphate) 33.33 l g^-1 s^-1, Vmax 0.0001667 mol s^-1 g^-1, concentration(Riboflavin-5-phosphate) 0.0001 M, Km(Riboflavin-5-phosphate) 4.7e-06 M, concentration(NADPH) 0.0001 M
Bacillus subtilis: FMN reductase [NAD(P)H] (EC 1.5.1.39), nfrA2 (P94424). Source: Structure and function of YcnD from Bacillus subtilis, a flavin-containing oxidoreductase (PMID 16229462).
  Riboflavin-5-phosphate + NADPH + H+ => Reduced FMN + NADP+; rate law Michaelis-Menten; recombinant; pH 8, 25 °C; concentration(unknown compound) 4e-05 M, concentration(NADPH) 0 to 0.0002 M, Km(NADPH) 4.4e-06 M
  Riboflavin-5-phosphate + H+ + NADPH => NADP+ + Reduced FMN; rate law Ping Pong Bi Bi; recombinant; pH 8, 25 °C; Vmax 0.003333 mol s^-1 g^-1, concentration(NADPH) 0 to 0.00041 M, concentration(Riboflavin-5-phosphate) 1e-06 to 5e-06 M, Km(NADPH) 6.3e-06 M, concentration(unknown compound) 1.5e-07 M, Km(Riboflavin-5-phosphate) 4.2e-06 M
Escherichia coli: With NAD(+) or NADP(+) as acceptor (EC 1.5.1), hpaC (Q57501). Source: Functional analysis of the small component of the 4-hydroxyphenylacetate 3-monooxygenase of Escherichia coli W: a prototype of a new Flavin:NAD(P)H reductase subfamily (PMID 10633095).
  Riboflavin-5-phosphate + H+ + NADPH => Reduced FMN + NADP+; concentration(NADPH) 0.00015 M, Vmax 8.333e-06 mol s^-1 g^-1
Homo sapiens: flavin reductase (NADPH) (EC 1.5.1.30), BLVRB (P30043). Source: Initial-rate kinetics of the flavin reductase reaction catalysed by human biliverdin-IXbeta reductase (BVR-B) (PMID 10620517).
  H+ + NADPH + Riboflavin-5-phosphate => Reduced FMN + NADP+; tissue liver; rate law Michaelis-Menten; recombinant; pH 7.5, 25 °C; Vmax 3.5e-06 ± 1.667e-07 mol s^-1 g^-1, concentration(Riboflavin-5-phosphate) 5e-06 to 0.0002 M, Km(Riboflavin-5-phosphate) 5.276e-05 ± 3.92e-06 M, kcat 0.099 s^-1
  NADPH + Riboflavin-5-phosphate + H+ => NADP+ + Reduced FMN; tissue liver; rate law Michaelis-Menten; recombinant; pH 7.5, 25 °C; kcat 0.099 s^-1, concentration(NADPH) 5e-06 to 0.0001 M, Km(NADPH) 9.7e-07 ± 1.3e-07 M, Vmax 3.5e-06 ± 1.667e-07 mol s^-1 g^-1
  NADPH + Riboflavin-5-phosphate + H+ => Reduced FMN + NADP+; tissue liver; rate law Michaelis-Menten; recombinant; pH 5, 25 °C; Vmax 1.35e-05 ± 1.167e-06 mol s^-1 g^-1, kcat 0.3 s^-1, concentration(NADPH) 5e-06 to 0.00015 M, Km(NADPH) 3.08e-06 ± 8e-08 M
  NADPH + H+ + Riboflavin-5-phosphate => Reduced FMN + NADP+; tissue liver; rate law Michaelis-Menten; recombinant; pH 5, 25 °C; kcat 0.3 s^-1, concentration(Riboflavin-5-phosphate) 5e-06 to 0.00015 M, Vmax 1.35e-05 ± 1.167e-06 mol s^-1 g^-1, Km(Riboflavin-5-phosphate) 1.45e-05 ± 1.8e-07 M
  Riboflavin-5-phosphate + NADPH + H+ => NADP+ + Reduced FMN; tissue liver; rate law Michaelis-Menten; recombinant; pH 5, 25 °C; Vmax 1.35e-05 ± 1.333e-06 mol s^-1 g^-1, kcat 0.3 s^-1, concentration(NADPH) 5e-06 to 0.00015 M, Km(NADPH) 3.2e-07 ± 8.5e-07 M
  H+ + NADPH + Riboflavin-5-phosphate => NADP+ + Reduced FMN; tissue liver; rate law Michaelis-Menten; recombinant; pH 5, 25 °C; concentration(Riboflavin-5-phosphate) 5e-06 to 0.00015 M, kcat 0.3 s^-1, Vmax 1.35e-05 ± 1.333e-06 mol s^-1 g^-1, Km(Riboflavin-5-phosphate) 4.74e-05 ± 7.9e-07 M
  NADPH + Riboflavin-5-phosphate + H+ => NADP+ + Reduced FMN; tissue liver; inhibited by Lumichrome; rate law Competitive inhibition; recombinant; pH 7.5, 25 °C; concentration(NADPH) 2.5e-05 M, Ki(Lumichrome) 4.857e-05 M, concentration(Lumichrome) 0 to 0.0001 M
  NADPH + H+ + Riboflavin-5-phosphate => NADP+ + Reduced FMN; tissue liver; rate law Competitive product inhibition; recombinant; pH 7.5, 25 °C; concentration(Riboflavin-5-phosphate) 0.00015 M, concentration(NADP+) 0 to 0.0001 M, Ki(NADP+) 4.89e-06 M
  NADPH + Riboflavin-5-phosphate + H+ => Reduced FMN + NADP+; tissue liver; inhibited by Mesobiliverdin-XIIIalpha; rate law Competitive inhibition; recombinant; pH 7.5, 25 °C; concentration(Mesobiliverdin-XIIIalpha) 0 to 8e-07 M, Ki(Mesobiliverdin-XIIIalpha) 5.9e-07 M, concentration(NADPH) 2.5e-05 M
Vibrio harveyi: FMN reductase (NADPH) (EC 1.5.1.38), frp (Q56691). Source: Vibrio harveyi NADPH-flavin oxidoreductase: cloning, sequencing and overexpression of the gene and purification and characterization of the cloned enzyme (PMID 8206832).
  Riboflavin-5-phosphate + H+ + NADPH => NADP+ + Reduced FMN; recombinant; pH 7, 23 °C; Km(Riboflavin-5-phosphate) 7e-06 M, Km(NADPH) 2e-05 M, kcat 36 s^-1, specific enz. activity 0.001467 mol s^-1 g^-1
Vibrio harveyi: FMN reductase (NADPH) (EC 1.5.1.38), frp (Q56691). Source: Purification and characterization of NfrA1, a Bacillus subtilis nitro/flavin reductase capable of interacting with the bacterial luciferase (PMID 9836433).
  H+ + Riboflavin-5-phosphate + NADPH => Reduced FMN + NADP+; rate law Ping Pong Bi Bi; recombinant; pH 7, 23 °C; concentration(NADPH) 0.0001 M, Km(Riboflavin-5-phosphate) 2.58e-05 M, Vmax/Km(Riboflavin-5-phosphate) 15 l g^-1 s^-1, Vmax 0.0003833 mol s^-1 g^-1, Vmax/Km(NADPH) 51.67 l g^-1 s^-1, concentration(Riboflavin-5-phosphate) 0.0001 M, Km(NADPH) 7.9e-06 M, Vmax 0.0004167 mol s^-1 g^-1